Pathway figure: Silicon Controls Bacterial Wilt Disease in Tomato Plants and Inhibits the Virulence-Related Gene Expression of Ralstonia solanacearum
Paper: Silicon Controls Bacterial Wilt Disease in Tomato Plants and Inhibits the Virulence-Related Gene Expression of Ralstonia solanacearum. Lei Wang, et al. Int J Mol Sci. 2022 Jul;23(13):6965. PMC9266643, F4

Caption: KEGG pathway of DEGs. (a) DEGs in the ABC transporter pathway. (b) DEGs in the two-component system. (c) DEGs in the bacterial chemotaxis pathway. (d) DEGs in the quorum sensing pathway. Red: upregulated by Si treatment; Green: downregulated by Si treatment.
